spega (ZFIN:ZDB-GENE-030131-3230)
GO-CAM causal activity model. Organism: Danio rerio.

Annotated activities:
- spega acts causally upstream of or within muscle organ development [sequence similarity: PMID 15185077]
- spega has protein kinase activity [sequence similarity: PMID 15185077]
Other statements:
- spega (located in Z disc) [author statement without traceable support: PMID 15185077]